Methylamines
Homo sapiens, Comparative Toxicogenomics Database, MeSH D008744

Methylamines analog results in decreased activity of protein:
- CA1, CA2 (PMID 29457667)
